GABRB1: pathway-derived functional interactions
Reactome functional interaction network. Organism: Homo sapiens.

- GABRB1 is functionally linked, without direction, to [same complex, shared input] ERBB4, NPTN, NRG2.
- GABRB1 is functionally linked, without direction, to [same complex] ARHGEF9, GABRA1, GABRA2, GABRA3, GABRA4, GABRA5, GABRA6, GABRG2, GABRG3, GABRQ.